MNXR162309: Flypase

Reaction: Peptidoglycan [side 1] = Peptidoglycan [side 2]
Mass and charge balanced. Transport between compartments.

The same reaction in each source database:
- BiGG PPTGF_Syn_1 (Flypase): Peptidoglycan [periplasm] = Peptidoglycan [cytosol]
